Curated lipid reactions of one Homo sapiens enzyme (SwissLipids):

1. 1 O2 + 1 N-acyl  (9Z,12Z)-octadecadienoate octadecasphin-4E-enine => 1 N-acyl (9R)-hydroperoxy-(10E,12Z)-octadecadienoate octadecasphing-4E-enine (RHEA:41240)
2. (5Z,8Z,11Z,14Z)-eicosatetraenoate + O2 => (12R)-hydroperoxy-(5Z,8Z,10E,14Z)-eicosatetraenoate (RHEA:41337)
3. (5Z,8Z,11Z,14Z,17Z)-eicosapentaenoate + O2 => 12-hydroperoxy-(5Z,8Z,10E,14Z,17Z)-eicosapentaenoate (RHEA:41345)
4. O2 + (8Z,11Z,14Z)-eicosatrienoate => (8Z,10E,14Z)-12-hydroperoxyeicosatrienoate (RHEA:43469)
5. (4Z,7Z,10Z,13Z,16Z,19Z)-docosahexaenoate + O2 => (4Z,7Z,10Z,12E,16Z,19Z)-14-hydroperoxydocosahexaenoate (RHEA:43473)
6. (6Z,9Z,12Z)-octadecatrienoate + O2 => (6Z,8E,12Z)-10-hydroperoxyoctadecatrienoate (RHEA:43477)
7. 1 O2 + 1 N-[omega-(9Z,12Z)-octadecadienoyloxy]acyl-beta-D-glucosyl-(11)-octadecasphing-4E-enine => 1 N-[omega-(9R)-hydroperoxy-(10E,12Z)-octadecadienoyloxy]acyl-beta-D-glucosyl-(11)-octadecasphing-4E-enine (RHEA:40496)

This is ALOX12B (Arachidonate 12-lipoxygenase, 12R-type, O75342), Homo sapiens.